Pathway: fatty acid metabolism
Organism: Simmondsia chinensis (Jojoba) (Buxus chinensis)

Class: Lipid metabolism

Member: Stearoyl-[acyl-carrier-protein] 9-desaturase, chloroplastic, UniProt Q01753, EC 1.14.19.2
  octadecanoyl-[ACP] + 2 reduced [2Fe-2S]-[ferredoxin] + O2 + 2 H(+) = (9Z)-octadecenoyl-[ACP] + 2 oxidized [2Fe-2S]-[ferredoxin] + 2 H2O [RHEA:11776]
  Cofactors: Fe(2+)
  Location: Plastid, chloroplast. Plastid
